Air Pollutants (part 3 of 72)
Homo sapiens, Comparative Toxicogenomics Database, MeSH D000393

- [Air Pollutants results in increased abundance of [Acrolein co-treated with methacrylaldehyde co-treated with alpha-pinene co-treated with Ozone]] which results in increased oxidation of AKAP1 mRNA (PMID 32699268)
- [Air Pollutants results in increased abundance of Particulate Matter] which results in decreased expression of AKAP11 mRNA (PMID 37586242)
- [Air Pollutants results in increased abundance of Ozone] which affects the expression of AKAP12 mRNA (PMID 35430440)
- [Air Pollutants results in increased abundance of Particulate Matter] which results in decreased expression of AKAP12 mRNA (PMID 37586242)
- [Air Pollutants results in increased abundance of [Acrolein co-treated with methacrylaldehyde co-treated with alpha-pinene co-treated with Ozone]] which results in increased oxidation of AKAP13 mRNA (PMID 32699268)
- [Smoke results in increased abundance of Air Pollutants] which results in increased expression of AKAP14 mRNA (PMID 38245732)
- [Air Pollutants results in increased abundance of Ozone] which affects the expression of AKAP17A mRNA (PMID 35430440)
- [Air Pollutants results in increased abundance of Particulate Matter] which results in increased expression of AKAP6 mRNA (PMID 37586242)
- [Air Pollutants results in increased abundance of [Acrolein co-treated with methacrylaldehyde co-treated with alpha-pinene co-treated with Ozone]] which results in increased expression of AKAP8L mRNA (PMID 32699268)
- [Air Pollutants results in increased abundance of [Acrolein co-treated with methacrylaldehyde co-treated with alpha-pinene co-treated with Ozone]] which results in decreased expression of AKIP1 mRNA (PMID 32699268)
- [Air Pollutants results in increased abundance of Particulate Matter] which results in decreased expression of AKIP1 mRNA (PMID 37586242)
- [Air Pollutants results in increased abundance of [Acrolein co-treated with methacrylaldehyde co-treated with alpha-pinene co-treated with Ozone]] which results in increased expression of AKIRIN1 mRNA (PMID 32699268)
- [Air Pollutants results in increased abundance of Ozone] which affects the expression of AKNA mRNA (PMID 35430440)
- [Air Pollutants results in increased abundance of Particulate Matter analog] which results in increased expression of AKNA mRNA (PMID 38156290)
- [Air Pollutants results in increased abundance of Particulate Matter] which results in increased expression of AKNA mRNA (PMID 38156290)
- [Air Pollutants results in increased abundance of Particulate Matter analog] which results in decreased expression of AKR1B10 mRNA (PMID 38156290)
- [Air Pollutants results in increased abundance of Particulate Matter] which results in decreased expression of AKR1B10 mRNA (PMID 38156290)
- [Air Pollutants results in increased abundance of Particulate Matter] which results in increased expression of AKR1B10 mRNA (PMID 37586242)
- [Air Pollutants results in increased abundance of Particulate Matter analog] which results in increased expression of AKR1C1 mRNA (PMID 38156290)
- [Air Pollutants results in increased abundance of Particulate Matter] which results in increased expression of AKR1C1 mRNA (PMID 37586242, 38156290)
- [Smoke results in increased abundance of Air Pollutants] which results in decreased expression of AKR1C1 mRNA (PMID 38245732)
- [Air Pollutants results in increased abundance of Particulate Matter analog] which results in increased expression of AKR1C2 mRNA (PMID 38156290)
- [Air Pollutants results in increased abundance of Particulate Matter] which results in increased expression of AKR1C2 mRNA (PMID 38156290)
- [Air Pollutants results in increased abundance of [Acrolein co-treated with methacrylaldehyde co-treated with alpha-pinene co-treated with Ozone]] which results in increased oxidation of AKR1C3 mRNA (PMID 32699268)
- [Air Pollutants results in increased abundance of Particulate Matter] which results in increased expression of AKR1C3 mRNA (PMID 38156290)
- [Air Pollutants results in increased abundance of [Acrolein co-treated with methacrylaldehyde co-treated with alpha-pinene co-treated with Ozone]] which results in increased oxidation of AKR7A2 mRNA (PMID 32699268)
- [Air Pollutants results in increased abundance of Ozone] which affects the expression of AKR7A2 mRNA (PMID 35430440)
- [Air Pollutants results in increased abundance of Particulate Matter] which results in decreased expression of AKR7A2 mRNA (PMID 37586242)
- [Smoke results in increased abundance of Air Pollutants] which results in increased expression of AKR7A2 mRNA (PMID 38245732)
- [Air Pollutants results in increased abundance of Ozone] which affects the expression of AKT1 mRNA (PMID 35430440)
- [Air Pollutants results in increased abundance of Particulate Matter] which results in increased expression of AKT1 mRNA (PMID 36442402)
- [Air Pollutants results in increased abundance of Ozone] which affects the expression of AKT1S1 mRNA (PMID 35430440)
- [Air Pollutants results in increased abundance of Particulate Matter] which results in increased expression of AKT1S1 mRNA (PMID 37586242)
- [Air Pollutants results in increased abundance of [Acrolein co-treated with methacrylaldehyde co-treated with alpha-pinene co-treated with Ozone]] which affects the expression of AKT2 mRNA (PMID 32699268)
- [Air Pollutants results in increased abundance of Ozone] which affects the expression of AKT2 mRNA (PMID 35430440)
- [Air Pollutants results in increased abundance of Particulate Matter] which results in decreased methylation of AKT2 gene (PMID 36442402)
- [Air Pollutants results in increased abundance of Particulate Matter] which results in increased expression of AKT2 mRNA (PMID 36442402)
- [Air Pollutants results in increased abundance of Particulate Matter] which results in decreased methylation of AKT3 gene (PMID 36442402)
- [Air Pollutants results in increased abundance of Particulate Matter] which results in increased expression of AKT3 mRNA (PMID 36442402)
- [Air Pollutants results in increased abundance of Particulate Matter] which results in decreased expression of ALAS1 mRNA (PMID 37586242)
- [Air Pollutants results in increased abundance of Particulate Matter] which results in increased expression of ALAS1 mRNA (PMID 38156290)
- [Air Pollutants results in increased abundance of Particulate Matter] which results in increased expression of ALAS2 mRNA (PMID 38200189)
- [Vehicle Emissions results in increased abundance of Air Pollutants] which results in decreased abundance of ALB protein (PMID 38136241)
- [Air Pollutants results in increased abundance of Particulate Matter analog] which results in decreased expression of ALCAM mRNA (PMID 38156290)
- [Air Pollutants results in increased abundance of Particulate Matter] which results in decreased expression of ALCAM mRNA (PMID 38156290)
- [Air Pollutants results in increased abundance of [Acrolein co-treated with methacrylaldehyde co-treated with alpha-pinene co-treated with Ozone]] which results in increased oxidation of ALDH16A1 mRNA (PMID 32699268)
- [Air Pollutants results in increased abundance of Ozone] which affects the expression of ALDH1A1 mRNA (PMID 35430440)
- [Air Pollutants results in increased abundance of Ozone] which affects the expression of ALDH1A2 mRNA (PMID 35430440)
- [Air Pollutants results in increased abundance of [Acrolein co-treated with methacrylaldehyde co-treated with alpha-pinene co-treated with Ozone]] which results in increased oxidation of ALDH1A3 mRNA (PMID 32699268)
- [Air Pollutants results in increased abundance of Particulate Matter analog] which results in increased expression of ALDH1A3 mRNA (PMID 38156290)
- [Air Pollutants results in increased abundance of Particulate Matter] which results in increased expression of ALDH1A3 mRNA (PMID 38156290)
- [Smoke results in increased abundance of Air Pollutants] which results in decreased expression of ALDH1A3 mRNA (PMID 38245732)
- [Smoke results in increased abundance of Air Pollutants] which results in decreased expression of ALDH1A3-AS1 mRNA (PMID 38245732)
- [Air Pollutants results in increased abundance of [Acrolein co-treated with methacrylaldehyde co-treated with alpha-pinene co-treated with Ozone]] which results in decreased expression of and results in increased oxidation of ALDH1L1 mRNA (PMID 32699268)
- [Air Pollutants results in increased abundance of Particulate Matter analog] which results in increased expression of ALDH1L2 mRNA (PMID 38156290)
- [Air Pollutants results in increased abundance of Particulate Matter] which results in increased expression of ALDH1L2 mRNA (PMID 38156290)
- [Smoke results in increased abundance of Air Pollutants] which results in decreased expression of ALDH2 mRNA (PMID 38245732)
- [Air Pollutants results in increased abundance of Particulate Matter] which affects the expression of ALDH3A1 mRNA (PMID 38156290)
- [Air Pollutants results in increased abundance of Particulate Matter] which results in increased expression of ALDH3A1 mRNA (PMID 37586242)
- [Smoke results in increased abundance of Air Pollutants] which results in increased expression of ALDH3A1 mRNA (PMID 38245732)
- [Air Pollutants results in increased abundance of [Acrolein co-treated with methacrylaldehyde co-treated with alpha-pinene co-treated with Ozone]] which affects the expression of and affects the oxidation of ALDH3A2 mRNA (PMID 32699268)
- [Air Pollutants results in increased abundance of [Acrolein co-treated with methacrylaldehyde co-treated with alpha-pinene co-treated with Ozone]] which results in decreased expression of ALDH3B1 mRNA (PMID 32699268)
- [Air Pollutants results in increased abundance of Particulate Matter analog] which results in decreased expression of ALDH3B1 mRNA (PMID 38156290)
- [Air Pollutants results in increased abundance of Particulate Matter] which results in decreased expression of ALDH3B1 mRNA (PMID 38156290)
- [Smoke results in increased abundance of Air Pollutants] which results in increased expression of ALDH3B1 mRNA (PMID 38245732)
- [Air Pollutants results in increased abundance of Particulate Matter] which results in decreased expression of ALDH3B2 mRNA (PMID 38156290)
- [Air Pollutants results in increased abundance of Particulate Matter] which results in increased expression of ALDH3B2 mRNA (PMID 37586242)
- [Air Pollutants results in increased abundance of Particulate Matter] which results in decreased expression of ALDH4A1 mRNA (PMID 38156290)
- [Air Pollutants results in increased abundance of Ozone] which affects the expression of ALDH6A1 mRNA (PMID 35430440)
- [[Coal results in increased abundance of Smoke] which results in increased abundance of Air Pollutants] which results in decreased expression of ALDH6A1 mRNA (PMID 26468118)
- [Air Pollutants results in increased abundance of [Acrolein co-treated with methacrylaldehyde co-treated with alpha-pinene co-treated with Ozone]] which results in increased expression of and results in increased oxidation of ALDH7A1 mRNA (PMID 32699268)
- [Air Pollutants results in increased abundance of Particulate Matter] which results in decreased expression of ALDH9A1 mRNA (PMID 37586242)
- [Smoke results in increased abundance of Air Pollutants] which results in increased expression of ALDOA mRNA (PMID 38245732)
- [Air Pollutants results in increased abundance of Particulate Matter] which results in decreased expression of ALDOC mRNA (PMID 38156290)
- [[Coal results in increased abundance of Smoke] which results in increased abundance of Air Pollutants] which results in decreased expression of ALG11 mRNA (PMID 26468118)
- [Air Pollutants results in increased abundance of Particulate Matter analog] which results in decreased expression of ALG12 mRNA (PMID 38156290)
- [Air Pollutants results in increased abundance of Particulate Matter] which results in decreased expression of ALG12 mRNA (PMID 38156290)
- [Air Pollutants results in increased abundance of Particulate Matter] which results in increased expression of ALG12 mRNA (PMID 37586242)
- [Air Pollutants results in increased abundance of [Acrolein co-treated with methacrylaldehyde co-treated with alpha-pinene co-treated with Ozone]] which affects the expression of ALG13 mRNA (PMID 32699268)
- [Air Pollutants results in increased abundance of Particulate Matter] which results in decreased expression of ALG13 mRNA (PMID 37586242)
- [Smoke results in increased abundance of Air Pollutants] which results in increased expression of ALG1L1P mRNA (PMID 38245732)
- [Air Pollutants results in increased abundance of Particulate Matter] which results in increased expression of ALG2 mRNA (PMID 38156290)
- [Air Pollutants results in increased abundance of Ozone] which affects the expression of ALG3 mRNA (PMID 35091019)
- [Air Pollutants results in increased abundance of Particulate Matter] which results in decreased expression of ALG5 mRNA (PMID 37586242)
- [Air Pollutants results in increased abundance of Ozone] which affects the expression of ALG6 mRNA (PMID 35091019)
- [Air Pollutants results in increased abundance of Particulate Matter] which results in decreased expression of ALG6 mRNA (PMID 37586242)
- [Air Pollutants results in increased abundance of Ozone] which affects the expression of ALG8 mRNA (PMID 35430440)
- [Air Pollutants results in increased abundance of Particulate Matter] which results in decreased expression of ALG8 mRNA (PMID 37586242)
- [Air Pollutants results in increased abundance of Particulate Matter] which results in decreased expression of ALG9 mRNA (PMID 37586242)
- [Air Pollutants results in increased abundance of Particulate Matter] which results in decreased expression of ALKBH1 mRNA (PMID 37586242)
- [Smoke results in increased abundance of Air Pollutants] which results in increased expression of ALKBH3 mRNA (PMID 38245732)
- [Air Pollutants results in increased abundance of Ozone] which affects the expression of ALKBH7 mRNA (PMID 35430440)
- [Air Pollutants results in increased abundance of Particulate Matter analog] which results in decreased expression of ALKBH7 mRNA (PMID 38156290)
- [Air Pollutants results in increased abundance of Particulate Matter] which results in decreased expression of ALKBH7 mRNA (PMID 38156290)
- [Air Pollutants results in increased abundance of [Acrolein co-treated with methacrylaldehyde co-treated with alpha-pinene co-treated with Ozone]] which results in increased oxidation of ALKBH8 mRNA (PMID 32699268)
- [Air Pollutants results in increased abundance of Particulate Matter] which results in decreased expression of ALKBH8 mRNA (PMID 37586242)
- [Air Pollutants results in increased abundance of Particulate Matter] which results in decreased expression of ALMS1 mRNA (PMID 37586242)
- [Air Pollutants results in increased abundance of Ozone] which affects the expression of ALOX15 mRNA (PMID 35430440)
- [Smoke results in increased abundance of Air Pollutants] which results in increased expression of ALOX15 mRNA (PMID 38245732)
- [Air Pollutants results in increased abundance of Ozone] which affects the expression of ALOX5 mRNA (PMID 35430440)
- [Air Pollutants results in increased abundance of Particulate Matter] which results in decreased expression of ALOX5AP mRNA (PMID 26382838)
- [Air Pollutants results in increased abundance of Particulate Matter analog] which results in increased expression of ALOXE3 mRNA (PMID 38156290)
- [Air Pollutants results in increased abundance of Particulate Matter] which results in increased expression of ALOXE3 mRNA (PMID 38156290)
- [Air Pollutants results in increased abundance of Particulate Matter] which results in increased expression of ALPI mRNA (PMID 37586242)
- [Air Pollutants results in increased abundance of [Acrolein co-treated with methacrylaldehyde co-treated with alpha-pinene co-treated with Ozone]] which results in decreased expression of ALPK1 mRNA (PMID 32699268)
- [Air Pollutants results in increased abundance of Ozone] which affects the expression of ALPK1 mRNA (PMID 35430440)
- [Air Pollutants results in increased abundance of Particulate Matter] which results in decreased expression of ALPK2 mRNA (PMID 37586242)
- [Air Pollutants results in increased abundance of Particulate Matter] which results in increased expression of ALPL mRNA (PMID 37586242)
- [Air Pollutants results in increased abundance of Particulate Matter] which results in increased expression of ALX4 mRNA (PMID 37586242)
- [Air Pollutants results in increased abundance of [Acrolein co-treated with methacrylaldehyde co-treated with alpha-pinene co-treated with Ozone]] which results in decreased expression of AMD1 mRNA (PMID 32699268)
- [Air Pollutants results in increased abundance of [Acrolein co-treated with methacrylaldehyde co-treated with alpha-pinene co-treated with Ozone]] which results in increased oxidation of AMDHD2 mRNA (PMID 32699268)
- [Air Pollutants results in increased abundance of Ozone] which affects the expression of AMDHD2 mRNA (PMID 35430440)
- [Air Pollutants results in increased abundance of [Acrolein co-treated with methacrylaldehyde co-treated with alpha-pinene co-treated with Ozone]] which results in increased oxidation of AMFR mRNA (PMID 32699268)
- [Air Pollutants results in increased abundance of Ozone] which affects the expression of AMIGO1 mRNA (PMID 35430440)
- [Air Pollutants results in increased abundance of Particulate Matter analog] which results in increased expression of AMIGO2 mRNA (PMID 38156290)
- [Air Pollutants results in increased abundance of Particulate Matter] which results in decreased expression of AMIGO2 mRNA (PMID 32487172, 37586242)
- [Air Pollutants results in increased abundance of Particulate Matter] which results in increased expression of AMIGO2 mRNA (PMID 38156290)
- [Air Pollutants results in increased abundance of [Acrolein co-treated with methacrylaldehyde co-treated with alpha-pinene co-treated with Ozone]] which results in increased oxidation of AMMECR1L mRNA (PMID 32699268)
- [Air Pollutants results in increased abundance of Particulate Matter] which results in decreased expression of AMMECR1L mRNA (PMID 37586242)
- [Air Pollutants results in increased abundance of Particulate Matter analog] which results in increased expression of AMN1 mRNA (PMID 38156290)
- [Air Pollutants results in increased abundance of Particulate Matter] which results in decreased expression of AMN1 mRNA (PMID 37586242)
- [Air Pollutants results in increased abundance of Particulate Matter] which results in increased expression of AMN1 mRNA (PMID 38156290)
- [Air Pollutants results in increased abundance of Particulate Matter analog] which results in decreased expression of AMOT mRNA (PMID 38156290)
- [Air Pollutants results in increased abundance of Particulate Matter] which results in decreased expression of AMOT mRNA (PMID 38156290)
- [Air Pollutants results in increased abundance of [Acrolein co-treated with methacrylaldehyde co-treated with alpha-pinene co-treated with Ozone]] which results in increased expression of AMOTL2 mRNA (PMID 32699268)
- [Air Pollutants results in increased abundance of Particulate Matter] which results in decreased expression of AMOTL2 mRNA (PMID 38156290)
- [Air Pollutants results in increased abundance of [Acrolein co-treated with methacrylaldehyde co-treated with alpha-pinene co-treated with Ozone]] which results in decreased expression of AMPD2 mRNA (PMID 32699268)
- [Air Pollutants results in increased abundance of Ozone] which affects the expression of AMPD2 mRNA (PMID 35430440)
- [Air Pollutants results in increased abundance of Particulate Matter analog] which results in increased expression of AMPD3 mRNA (PMID 38156290)
- [Air Pollutants results in increased abundance of Particulate Matter] which results in increased expression of AMPD3 mRNA (PMID 38156290)
- [Air Pollutants results in increased abundance of Particulate Matter] which results in decreased expression of AMPH mRNA (PMID 37586242)
- [Air Pollutants results in increased abundance of Particulate Matter] which results in increased expression of AMY2B mRNA (PMID 38156290)
- [Air Pollutants results in increased abundance of [Acrolein co-treated with methacrylaldehyde co-treated with alpha-pinene co-treated with Ozone]] which results in increased oxidation of AMZ2 mRNA (PMID 32699268)
- [Air Pollutants results in increased abundance of Particulate Matter] which results in decreased expression of AMZ2 mRNA (PMID 37586242)
- [Air Pollutants results in increased abundance of Particulate Matter] which results in decreased expression of ANAPC10 mRNA (PMID 37586242)
- [Air Pollutants results in increased abundance of Particulate Matter] which results in increased expression of ANAPC10 mRNA (PMID 38156290)
- [Air Pollutants results in increased abundance of [Acrolein co-treated with methacrylaldehyde co-treated with alpha-pinene co-treated with Ozone]] which results in increased expression of ANAPC11 mRNA (PMID 32699268)
- [Air Pollutants results in increased abundance of Ozone] which affects the expression of ANAPC13 mRNA (PMID 35430440)
- [Air Pollutants results in increased abundance of Particulate Matter] which results in decreased expression of ANAPC13 mRNA (PMID 37586242)
- [Air Pollutants results in increased abundance of Particulate Matter] which results in decreased expression of ANAPC15 mRNA (PMID 38156290)
- [Air Pollutants results in increased abundance of Particulate Matter] which results in decreased expression of ANAPC4 mRNA (PMID 37586242)
- [Air Pollutants results in increased abundance of Ozone] which affects the expression of ANAPC7 mRNA (PMID 35430440)
- [Air Pollutants results in increased abundance of Particulate Matter analog] which results in decreased expression of ANG mRNA (PMID 38156290)
- [Air Pollutants results in increased abundance of Particulate Matter] which results in decreased expression of ANG mRNA (PMID 38156290)
- [Air Pollutants results in increased abundance of Particulate Matter analog] which results in decreased expression of ANGPT1 mRNA (PMID 38156290)
- [Air Pollutants results in increased abundance of Particulate Matter] which results in decreased expression of ANGPT1 mRNA (PMID 37586242, 38156290)
- [Air Pollutants results in increased abundance of [Acrolein co-treated with methacrylaldehyde co-treated with alpha-pinene co-treated with Ozone]] which results in increased oxidation of ANGPTL4 mRNA (PMID 32699268)
- [Air Pollutants results in increased abundance of Particulate Matter analog] which results in increased expression of ANGPTL4 mRNA (PMID 38156290)
- [Air Pollutants results in increased abundance of Particulate Matter] which results in increased expression of ANGPTL4 mRNA (PMID 38156290)
- [Air Pollutants results in increased abundance of Particulate Matter] which results in decreased expression of ANGPTL7 mRNA (PMID 38200189)
- [[Coal results in increased abundance of Smoke] which results in increased abundance of Air Pollutants] which results in increased expression of ANGPTL7 mRNA (PMID 26468118)
- [Air Pollutants results in increased abundance of Particulate Matter analog] which results in decreased expression of ANK3 mRNA (PMID 38156290)
- [Air Pollutants results in increased abundance of Particulate Matter] which results in decreased expression of ANK3 mRNA (PMID 38156290)
- [Air Pollutants results in increased abundance of [Acrolein co-treated with methacrylaldehyde co-treated with alpha-pinene co-treated with Ozone]] which results in increased oxidation of ANKFY1 mRNA (PMID 32699268)
- [Air Pollutants results in increased abundance of Ozone] which results in increased expression of ANKH mRNA (PMID 26035830)
- [Air Pollutants results in increased abundance of [Acrolein co-treated with methacrylaldehyde co-treated with alpha-pinene co-treated with Ozone]] which results in increased oxidation of ANKHD1 mRNA (PMID 32699268)
- [Air Pollutants results in increased abundance of Particulate Matter] which affects the expression of ANKHD1 mRNA (PMID 27903268)
- [Air Pollutants results in increased abundance of Particulate Matter] which results in increased expression of ANKHD1 mRNA (PMID 38156290)
- [Air Pollutants results in increased abundance of Particulate Matter] which results in decreased expression of ANKIB1 mRNA (PMID 37586242)
- [[Coal results in increased abundance of Smoke] which results in increased abundance of Air Pollutants] which results in decreased expression of ANKIB1 mRNA (PMID 26468118)
- [Air Pollutants results in increased abundance of Particulate Matter] which results in increased expression of ANKLE1 mRNA (PMID 37586242)
- [Air Pollutants results in increased abundance of Particulate Matter] which results in increased expression of ANKMY1 mRNA (PMID 38156290)
- [Smoke results in increased abundance of Air Pollutants] which results in increased expression of ANKMY1 mRNA (PMID 38245732)
- [Air Pollutants results in increased abundance of Particulate Matter] which results in decreased expression of ANKMY2 mRNA (PMID 37586242)
- [Air Pollutants results in increased abundance of Particulate Matter] which results in decreased expression of ANKRA2 mRNA (PMID 37586242)
- [Air Pollutants results in increased abundance of Particulate Matter] which results in increased expression of ANKRA2 mRNA (PMID 38156290)
- [Air Pollutants results in increased abundance of Particulate Matter analog] which results in decreased expression of ANKRD1 mRNA (PMID 38156290)
- [Air Pollutants results in increased abundance of Particulate Matter] which results in decreased expression of ANKRD1 mRNA (PMID 32487172, 38156290)
- [Air Pollutants results in increased abundance of Particulate Matter] which results in increased expression of ANKRD10 mRNA (PMID 35653832)
- [Air Pollutants results in increased abundance of [Acrolein co-treated with methacrylaldehyde co-treated with alpha-pinene co-treated with Ozone]] which affects the expression of and affects the oxidation of ANKRD11 mRNA (PMID 32699268)
- [Air Pollutants results in increased abundance of Ozone] which affects the expression of ANKRD11 mRNA (PMID 35430440)
- [Air Pollutants results in increased abundance of Particulate Matter] which affects the expression of ANKRD11 mRNA (PMID 27903268)
- [Air Pollutants results in increased abundance of Particulate Matter] which results in decreased expression of ANKRD12 mRNA (PMID 37586242)
- [Smoke results in increased abundance of Air Pollutants] which results in decreased expression of ANKRD13B mRNA (PMID 38245732)
- [Air Pollutants results in increased abundance of Particulate Matter] which results in decreased expression of ANKRD13C mRNA (PMID 37586242)
- [Air Pollutants results in increased abundance of Ozone] which affects the expression of ANKRD13D mRNA (PMID 35430440)
- [Air Pollutants results in increased abundance of Particulate Matter] which results in increased expression of ANKRD18B mRNA (PMID 37586242)
- [Air Pollutants results in increased abundance of Particulate Matter analog] which results in decreased expression of ANKRD2 mRNA (PMID 38156290)
- [Air Pollutants results in increased abundance of Particulate Matter] which results in decreased expression of ANKRD2 mRNA (PMID 38156290)
- [Smoke results in increased abundance of Air Pollutants] which results in increased expression of ANKRD20A1 mRNA (PMID 38245732)
- [Air Pollutants results in increased abundance of Particulate Matter] which results in increased expression of ANKRD20A12P mRNA (PMID 37586242)
- [Air Pollutants results in increased abundance of Particulate Matter] which results in decreased expression of ANKRD22 mRNA (PMID 38156290)
- [Air Pollutants results in increased abundance of Particulate Matter] which results in decreased expression of ANKRD27 mRNA (PMID 37586242)
- [Air Pollutants results in increased abundance of Particulate Matter] which results in decreased expression of ANKRD28 mRNA (PMID 37586242)
- [Air Pollutants results in increased abundance of Particulate Matter] which results in decreased expression of ANKRD30B mRNA (PMID 38156290)
- [[Coal results in increased abundance of Smoke] which results in increased abundance of Air Pollutants] which results in decreased expression of ANKRD36B mRNA (PMID 26468118)
- [Air Pollutants results in increased abundance of Particulate Matter] which results in increased expression of ANKRD36BP2 mRNA (PMID 37586242)
- [Smoke results in increased abundance of Air Pollutants] which results in increased expression of ANKRD37 mRNA (PMID 38245732)
- [Air Pollutants results in increased abundance of Ozone] which affects the expression of ANKRD42 mRNA (PMID 35430440)
- [Smoke results in increased abundance of Air Pollutants] which results in increased expression of ANKRD44-AS1 mRNA (PMID 38245732)
- [Air Pollutants results in increased abundance of Particulate Matter] which results in increased expression of ANKRD44-IT1 mRNA (PMID 37586242)
- [Air Pollutants results in increased abundance of Nitrogen Dioxide] which affects the methylation of ANKRD45 gene (PMID 29935799)
- [Air Pollutants results in increased abundance of Particulate Matter] which affects the methylation of ANKRD45 gene (PMID 29935799)
- [Smoke results in increased abundance of Air Pollutants] which results in increased expression of ANKRD45 mRNA (PMID 38245732)
- [Air Pollutants results in increased abundance of Ozone] which affects the expression of ANKRD49 mRNA (PMID 35430440)
- [Air Pollutants results in increased abundance of Particulate Matter] which results in increased expression of ANKRD49 mRNA (PMID 35653832)
- [Smoke results in increased abundance of Air Pollutants] which results in decreased expression of ANKRD49 mRNA (PMID 38245732)
- [Smoke results in increased abundance of Air Pollutants] which results in decreased expression of ANKRD52 mRNA (PMID 38245732)
- [Smoke results in increased abundance of Air Pollutants] which results in increased expression of ANKRD54 mRNA (PMID 38245732)
